A pathway curated in 1 organisms.

Members:
- 2-deoxy-scyllo-inosose synthase (EC 4.2.3.124), 1 protein: D-glucose 6-phosphate = 2-deoxy-L-scyllo-inosose + phosphate
- 2-deoxy-scyllo-inosamine dehydrogenase (EC 1.1.1.329), 1 protein: 2-deoxy-scyllo-inosamine + NADP(+) = 3-amino-2,3-dideoxy-scyllo-inosose + NADPH + H(+); 2-deoxy-scyllo-inosamine + NAD(+) = 3-amino-2,3-dideoxy-scyllo-inosose + NADH + H(+)
- 6'''-hydroxyparomomycin C oxidase (EC 1.1.3.-), 1 protein
- L-glutamine:2-deoxy-scyllo-inosose aminotransferase (EC 2.6.1.100, 2.6.1.101), 1 protein: 2-deoxy-L-scyllo-inosose + L-glutamine = 2-deoxy-scyllo-inosamine + 2-oxoglutaramate; 3-amino-2,3-dideoxy-scyllo-inosose + L-glutamine = 2-deoxystreptamine + 2-oxoglutaramate

Pathway: lividomycin biosynthesis (antibiotic biosynthesis).
